EC 1.14.19.78: decanoyl-[acyl-carrier protein] acetylenase (BRENDA)
Reaction: + 2 reduced ferredoxin [iron-sulfur] cluster + + 2 H+ = + 2 oxidized ferredoxin [iron-sulfur] cluster + 2 H2O
Class: Oxidoreductases > Acting on paired donors, with incorporation or reduction of molecular oxygen > With oxidation of a pair of donors resulting in the reduction of O2 to two molecules of water
Synonyms: ttuB
MetaCyc pathways: 9-decynoate biosynthesis

Protein:
- Teredinibacter turnerae, Teredinibacter turnerae T7901 [Zhu 2015]

Natural substrates and products:
- dec-9-enoyl-[acyl-carrier protein] + 2 reduced ferredoxin [iron-sulfur] cluster + O2 + 2 H+ -> dec-9-ynoyl-[acyl-carrier protein] + 2 oxidized ferredoxin [iron-sulfur] cluster + 2 H2O; Teredinibacter turnerae, Teredinibacter turnerae T7901 [Zhu 2015]
- decanoyl-[acyl-carrier protein] + 2 reduced ferredoxin [iron-sulfur] cluster + O2 + 2 H+ -> dec-9-enoyl-[acyl-carrier protein] + 2 oxidized ferredoxin [iron-sulfur] cluster + 2 H2O; Teredinibacter turnerae, Teredinibacter turnerae T7901 [Zhu 2015]
- decanoyl-[acyl-carrier protein] + 4 reduced ferredoxin [iron-sulfur] cluster + 2 O2 + 4 H+ -> dec-9-ynoyl-[acyl-carrier protein] + 4 oxidized ferredoxin [iron-sulfur] cluster + 4 H2O (enzyme is specific for decanoyl-[acyl-carrier protein]); Teredinibacter turnerae, Teredinibacter turnerae T7901 [Zhu 2015]

Function:
- physiological function (enzyme is part of a terminal alkyne biosynthetic pathway comprised of TtuA, -B, and -C. TtuB is a bifunctional desaturase/acetylenase that efficiently catalyzes two sequential O2-dependent dehydrogenation reactions. TtuB is essential for the production of both the terminal alkene and alkyne functionalities. Activity is maximal when decanoate is loaded onto a dedicated acyl-carrier protein, i.e. TtuC); Teredinibacter turnerae [Zhu 2015]

Names used:
- ttuB; Teredinibacter turnerae [Zhu 2015]

References:
[Zhu 2015] Zhu, X.; Su, M.; Manickam, K.; Zhang, W. Bacterial genome mining of enzymatic tools for alkyne biosynthesis (2015), ACS Chem. Biol., 10, 2785-2793 .